Compound: dTDP-4-oxo-2,3,6-trideoxy-D-glucose
KEGG compound C18032
Also called: dTDP-[(2R,6R)-tetrahydro-6-methyl-5-oxo-2H-pyran-2-yl] ester; dTDP-4-dehydro-2,3,6-trideoxy-alpha-D-hexopyranose; dTDP-4-keto-2,3,6-trideoxy-D-glucose

[Properties]
* Formula: C16H24N2O13P2
* Exact mass: 514.0754
* Mol weight: 514.31

[Reactions]
* dTDP-4-oxo-2,6-dideoxy-D-glucose + Reduced ferredoxin + H+ <=> dTDP-4-oxo-2,3,6-trideoxy-D-glucose + H2O + Oxidized ferredoxin (R08930, EC 4.2.1.164)
* dTDP-4-oxo-2,3,6-trideoxy-D-glucose + L-Glutamate <=> dTDP-4-amino-2,3,4,6-tetradeoxy-D-glucose + 2-Oxoglutarate (R08931, EC 2.6.1.110)

[Pathways]
* Polyketide sugar unit biosynthesis (map00523)
* Metabolic pathways (map01100)
* Biosynthesis of secondary metabolites (map01110)
* Biosynthesis of nucleotide sugars (map01250)

[Modules]
* dTDP-D-forosamine biosynthesis (M00802)

[Cross-references]
* PubChem: 96024252
